MNXR164158: reaction in the MetaNetX namespace

Reaction: H2O2 (MNXM732620) [side 1] + a menaquinol (MNXM736185) [side 2] = a menaquinone (MNXM732747) [side 2] + 2 H2O (WATER) [side 1]
Not balanced or not checked. Transport between compartments.
Compounds:
- H2O2 (MNXM732620; chebi:16240), H2O2, charge 0, SMILES [H]OO[H]
- a menaquinol (MNXM736185; metacycM:Menaquinols), C16H17O2*, charge 0, SMILES [*]C/C(C)=C/CC1=C(C)C(O)=C2C=CC=CC2=C1O
- a menaquinone (MNXM732747; metacycM:Menaquinones), C16H15O2*, charge 0, SMILES [*]C/C(C)=C/CC1=C(C)C(=O)C2=CC=CC=C2C1=O
- H2O (WATER; mnx:WATER), H2O, charge 0, SMILES [H]O[H]
EC numbers: 1.11.1

The same reaction in each source database:
- MetaCyc RXN-19020: a menaquinol [inside] + hydrogen peroxide [outside] => a menaquinone [inside] + 2 H2O [outside]
